SBML model, repository ICB-DCM/solverstudy: odea1

Organism: Mus musculus

Compartments: cytoplasm (size 1) GO:0005737; nucleus (size 1) GO:0005634

Species
- IKK [cytoplasm]: initial 0.001; UniProt O88351 Ikbkb; UniProt O88522 Ikbkg; UniProt Q60680 Chuk
- IkBaIKK [cytoplasm]: initial 0; UniProt O88351 Ikbkb; UniProt O88522 Ikbkg; UniProt Q60680 Chuk; UniProt Q9Z1E3 Nfkbia
- IkBaIKKNFkB [cytoplasm]: initial 0; UniProt P25799 Nfkb1; UniProt O88522 Ikbkg; UniProt Q60680 Chuk; UniProt O88351 Ikbkb; UniProt Q9Z1E3 Nfkbia
- IkBaNFkB [cytoplasm]: symbol IkBaNFkB_cytoplasm; initial 0.06; UniProt P25799 Nfkb1; UniProt Q9Z1E3 Nfkbia
- IkBaNFkBn [nucleus]: symbol IkBaNFkB_nucleus; initial 0; UniProt P25799 Nfkb1; UniProt Q9Z1E3 Nfkbia
- IkBa [cytoplasm]: symbol IkBa_cytoplasm; initial 0; UniProt Q9Z1E3 Nfkbia
- IkBat [nucleus]: symbol IkBa_mRNA; initial 0
- IkBan [nucleus]: symbol IkBa_nucleus; initial 0; UniProt Q9Z1E3 Nfkbia
- IkBbIKK [cytoplasm]: initial 0; UniProt Q60778 Nfkbib; UniProt O88351 Ikbkb; UniProt O88522 Ikbkg; UniProt Q60680 Chuk
- IkBbIKKNFkB [cytoplasm]: initial 0; UniProt Q60778 Nfkbib; UniProt P25799 Nfkb1; UniProt O88351 Ikbkb; UniProt O88522 Ikbkg; UniProt Q60680 Chuk
- IkBbNFkB [cytoplasm]: symbol IkBbNFkB_cytoplasm; initial 0.03; UniProt Q60778 Nfkbib; UniProt P25799 Nfkb1
- IkBbNFkBn [nucleus]: symbol IkBbNFkB_nucleus; initial 0; UniProt Q60778 Nfkbib; UniProt P25799 Nfkb1
- IkBb [cytoplasm]: symbol IkBb_cytoplasm; initial 0; UniProt Q60778 Nfkbib
- IkBbt [nucleus]: symbol IkBb_mRNA; initial 0
- IkBbn [nucleus]: symbol IkBb_nucleus; initial 0; UniProt Q60778 Nfkbib
- IkBeIKK [cytoplasm]: initial 0; UniProt O54910 Nfkbie; UniProt O88351 Ikbkb; UniProt O88522 Ikbkg; UniProt Q60680 Chuk
- IkBeIKKNFkB [cytoplasm]: initial 0; UniProt O54910 Nfkbie; UniProt P25799 Nfkb1; UniProt O88351 Ikbkb; UniProt O88522 Ikbkg; UniProt Q60680 Chuk
- IkBeNFkB [cytoplasm]: symbol IkBeNFkB_cytoplasm; initial 0.01; UniProt O54910 Nfkbie; UniProt P25799 Nfkb1
- IkBeNFkBn [nucleus]: symbol IkBeNFkB_nucleus; initial 0; UniProt O54910 Nfkbie; UniProt P25799 Nfkb1
- IkBe [cytoplasm]: symbol IkBe_cytoplasm; initial 0; UniProt O54910 Nfkbie
- IkBet [nucleus]: symbol IkBe_mRNA; initial 0
- IkBen [nucleus]: symbol IkBe_nucleus; initial 0; UniProt O54910 Nfkbie
- NFkB [cytoplasm]: symbol NFkB_cytoplasm; initial 0; UniProt P25799 Nfkb1
- NFkBn [nucleus]: symbol NFkB_nucleus; initial 0; UniProt P25799 Nfkb1

Reactions
1. IKK_deg: IKK [cytoplasm] => (nothing)
   rate = cytoplasm * k_IKK_deg * IKK
   with k_IKK_deg (IKK_deg) = 0 per min
   GO:0044257
2. deg_a: IkBa [cytoplasm] => (nothing)
   rate = cytoplasm * deg1_c * IkBa_cytoplasm
   with deg1_c = 0.12 per min
   GO:0044257
3. deg_a_n: IkBan [nucleus] => (nothing)
   rate = nucleus * deg1_n * IkBa_nucleus
   with deg1_n = 0.12 per min
   GO:0044257
4. deg_ai: IkBaIKK [cytoplasm] => IKK [cytoplasm]
   rate = cytoplasm * r1 * IkBaIKK
   with r1 = 0.072 per min
   EC 2.7.11.10, GO:0008384
5. deg_ain: IkBaIKKNFkB [cytoplasm] => NFkB [cytoplasm] + IKK [cytoplasm]
   rate = cytoplasm * r4 * IkBaIKKNFkB
   with r4 = 0.36 per min
   EC 2.7.11.10, GO:0051092, GO:0008384
6. deg_an: IkBaNFkB [cytoplasm] => NFkB [cytoplasm]
   rate = cytoplasm * deg4_c * IkBaNFkB_cytoplasm
   with deg4_c = 6e-05 per min
   GO:0044257
7. deg_an_n: IkBaNFkBn [nucleus] => NFkBn [nucleus]
   rate = nucleus * deg4_n * IkBaNFkB_nucleus
   with deg4_n = 6e-05 per min
   GO:0044257
8. deg_b: IkBb [cytoplasm] => (nothing)
   rate = cytoplasm * deg2_c * IkBb_cytoplasm
   with deg2_c = 0.18 per min
   GO:0044257
9. deg_b_n: IkBbn [nucleus] => (nothing)
   rate = nucleus * deg2_n * IkBb_nucleus
   with deg2_n = 0.18 per min
   GO:0044257
10. deg_bi: IkBbIKK [cytoplasm] => IKK [cytoplasm]
   rate = cytoplasm * r2 * IkBbIKK
   with r2 = 0.024 per min
   EC 2.7.11.10, GO:0008384
11. deg_bin: IkBbIKKNFkB [cytoplasm] => NFkB [cytoplasm] + IKK [cytoplasm]
   rate = cytoplasm * r5 * IkBbIKKNFkB
   with r5 = 0.12 per min
   EC 2.7.11.10, GO:0051092, GO:0008384
12. deg_bn: IkBbNFkB [cytoplasm] => NFkB [cytoplasm]
   rate = cytoplasm * deg5_c * IkBbNFkB_cytoplasm
   with deg5_c = 6e-05 per min
   GO:0044257
13. deg_bn_n: IkBbNFkBn [nucleus] => NFkBn [nucleus]
   rate = nucleus * deg5_n * IkBbNFkB_nucleus
   with deg5_n = 6e-05 per min
   GO:0044257
14. deg_e: IkBe [cytoplasm] => (nothing)
   rate = cytoplasm * deg3_c * IkBe_cytoplasm
   with deg3_c = 0.18 per min
   GO:0044257
15. deg_e_n: IkBen [nucleus] => (nothing)
   rate = nucleus * deg3_n * IkBe_nucleus
   with deg3_n = 0.18 per min
   GO:0044257
16. deg_ei: IkBeIKK [cytoplasm] => IKK [cytoplasm]
   rate = cytoplasm * r3 * IkBeIKK
   with r3 = 0.036 per min
   EC 2.7.11.10, GO:0008384
17. deg_ein: IkBeIKKNFkB [cytoplasm] => NFkB [cytoplasm] + IKK [cytoplasm]
   rate = cytoplasm * r6 * IkBeIKKNFkB
   with r6 = 0.18 per min
   EC 2.7.11.10, GO:0008384, GO:0051092
18. deg_en: IkBeNFkB [cytoplasm] => NFkB [cytoplasm]
   rate = cytoplasm * deg6_c * IkBeNFkB_cytoplasm
   with deg6_c = 6e-05 per min
   GO:0044257
19. deg_en_n: IkBeNFkBn [nucleus] => NFkBn [nucleus]
   rate = nucleus * deg6_n * IkBeNFkB_nucleus
   with deg6_n = 6e-05 per min
   GO:0044257
20. int_2ain: IkBaIKK [cytoplasm] + NFkB [cytoplasm] <=> IkBaIKKNFkB [cytoplasm]
   rate = cytoplasm * (a4_3 * IkBaIKK * NFkB_cytoplasm - d4_3 * IkBaIKKNFkB)
   with a4_3 = 30 per uM per min, d4_3 = 6e-05 per min
   GO:0008134, GO:0005515
21. int_2ani: IkBaNFkB [cytoplasm] + IKK [cytoplasm] <=> IkBaIKKNFkB [cytoplasm]
   rate = cytoplasm * (a7 * IkBaNFkB_cytoplasm * IKK - d1_2 * IkBaIKKNFkB)
   with a7 = 11.1 per uM per min, d1_2 = 0.075 per min
   GO:0005515
22. int_2bin: IkBbIKK [cytoplasm] + NFkB [cytoplasm] <=> IkBbIKKNFkB [cytoplasm]
   rate = cytoplasm * (a5_3 * IkBbIKK * NFkB_cytoplasm - d5_3 * IkBbIKKNFkB)
   with a5_3 = 30 per uM per min, d5_3 = 6e-05 per min
   GO:0008134, GO:0005515
23. int_2bni: IkBbNFkB [cytoplasm] + IKK [cytoplasm] <=> IkBbIKKNFkB [cytoplasm]
   rate = cytoplasm * (a8 * IkBbNFkB_cytoplasm * IKK - d2_2 * IkBbIKKNFkB)
   with a8 = 2.88 per uM per min, d2_2 = 0.105 per min
   GO:0005515
24. int_2ein: IkBeIKK [cytoplasm] + NFkB [cytoplasm] <=> IkBeIKKNFkB [cytoplasm]
   rate = cytoplasm * (a6_3 * IkBeIKK * NFkB_cytoplasm - d6_3 * IkBeIKKNFkB)
   with a6_3 = 30 per uM per min, d6_3 = 6e-05 per min
   GO:0005515, GO:0008134
25. int_2eni: IkBeNFkB [cytoplasm] + IKK [cytoplasm] <=> IkBeIKKNFkB [cytoplasm]
   rate = cytoplasm * (a9 * IkBeNFkB_cytoplasm * IKK - d3_2 * IkBeIKKNFkB)
   with a9 = 4.2 per uM per min, d3_2 = 0.105 per min
   GO:0005515
26. int_ai: IkBa [cytoplasm] + IKK [cytoplasm] <=> IkBaIKK [cytoplasm]
   rate = cytoplasm * (a1 * IkBa_cytoplasm * IKK - d1_1 * IkBaIKK)
   with a1 = 1.35 per uM per min, d1_1 = 0.075 per min
   GO:0005515
27. int_an: IkBa [cytoplasm] + NFkB [cytoplasm] <=> IkBaNFkB [cytoplasm]
   rate = cytoplasm * (a4_1 * IkBa_cytoplasm * NFkB_cytoplasm - d4_1 * IkBaNFkB_cytoplasm)
   with a4_1 = 30 per uM per min, d4_1 = 6e-05 per min
   GO:0032088, GO:0005515
28. int_an_n: IkBan [nucleus] + NFkBn [nucleus] <=> IkBaNFkBn [nucleus]
   rate = nucleus * (a4_2 * IkBa_nucleus * NFkB_nucleus - d4_2 * IkBaNFkB_nucleus)
   with a4_2 = 30 per uM per min, d4_2 = 6e-05 per min
   GO:0008134, GO:0005515
29. int_bi: IkBb [cytoplasm] + IKK [cytoplasm] <=> IkBbIKK [cytoplasm]
   rate = cytoplasm * (a2 * IkBb_cytoplasm * IKK - d2_1 * IkBbIKK)
   with a2 = 0.36 per uM per min, d2_1 = 0.105 per min
   GO:0005515
30. int_bn: IkBb [cytoplasm] + NFkB [cytoplasm] <=> IkBbNFkB [cytoplasm]
   rate = cytoplasm * (a5_1 * IkBb_cytoplasm * NFkB_cytoplasm - d5_1 * IkBbNFkB_cytoplasm)
   with a5_1 = 30 per uM per min, d5_1 = 6e-05 per min
   GO:0032088, GO:0005515
31. int_bn_n: IkBbn [nucleus] + NFkBn [nucleus] <=> IkBbNFkBn [nucleus]
   rate = nucleus * (a5_2 * IkBb_nucleus * NFkB_nucleus - d5_2 * IkBbNFkB_nucleus)
   with a5_2 = 30 per uM per min, d5_2 = 6e-05 per min
   GO:0008134, GO:0005515
32. int_ei: IkBe [cytoplasm] + IKK [cytoplasm] <=> IkBeIKK [cytoplasm]
   rate = cytoplasm * (a3 * IkBe_cytoplasm * IKK - d3_1 * IkBeIKK)
   with a3 = 0.54 per uM per min, d3_1 = 0.105 per min
   GO:0005515
33. int_en: IkBe [cytoplasm] + NFkB [cytoplasm] <=> IkBeNFkB [cytoplasm]
   rate = cytoplasm * (a6_1 * IkBe_cytoplasm * NFkB_cytoplasm - d6_1 * IkBeNFkB_cytoplasm)
   with a6_1 = 30 per uM per min, d6_1 = 6e-05 per min
   GO:0005515, GO:0032088
34. int_en_n: IkBen [nucleus] + NFkBn [nucleus] <=> IkBeNFkBn [nucleus]
   rate = nucleus * (a6_2 * IkBe_nucleus * NFkB_nucleus - d6_2 * IkBeNFkB_nucleus)
   with a6_2 = 30 per uM per min, d6_2 = 6e-05 per min
   GO:0005515, GO:0008134
35. itxn_a: (nothing) => IkBat [nucleus]
   modifier: NFkBn [nucleus] (raises the rate)
   rate = nucleus * tr2a_i * NFkB_nucleus^2
   with tr2a_i = 1.98 per uM per min
   GO:0006351
36. loc_a: IkBa [cytoplasm] <=> IkBan [nucleus]
   rate = cytoplasm * tp1a * IkBa_cytoplasm - nucleus * tp2a * IkBa_nucleus
   with tp1a = 0.018 per min, tp2a = 0.012 per min
   GO:0000060
37. loc_an: IkBaNFkBn [nucleus] => IkBaNFkB [cytoplasm]
   rate = nucleus * k2_a * IkBaNFkB_nucleus
   with k2_a = 0.828 per min
   GO:0006611
38. loc_b: IkBb [cytoplasm] <=> IkBbn [nucleus]
   rate = cytoplasm * tp1b * IkBb_cytoplasm - nucleus * tp2b * IkBb_nucleus
   with tp1b = 0.018 per min, tp2b = 0.012 per min
   GO:0000060
39. loc_bn: IkBbNFkBn [nucleus] => IkBbNFkB [cytoplasm]
   rate = nucleus * k2_b * IkBbNFkB_nucleus
   with k2_b = 0.414 per min
   GO:0006611
40. loc_e: IkBe [cytoplasm] <=> IkBen [nucleus]
   rate = cytoplasm * tp1e * IkBe_cytoplasm - nucleus * tp2e * IkBe_nucleus
   with tp1e = 0.018 per min, tp2e = 0.012 per min
   GO:0000060
41. loc_en: IkBeNFkBn [nucleus] => IkBeNFkB [cytoplasm]
   rate = nucleus * k2_e * IkBeNFkB_nucleus
   with k2_e = 0.414 per min
   GO:0006611
42. loc_n: NFkB [cytoplasm] <=> NFkBn [nucleus]
   rate = cytoplasm * k1_2 * NFkB_cytoplasm - nucleus * k1_1 * NFkB_nucleus
   with k1_2 = 5.4 per min, k1_1 = 0.0048 per min
   GO:0000060
43. mdeg_a: IkBat [nucleus] => (nothing)
   rate = nucleus * tr3a * IkBa_mRNA
   with tr3a = 0.0168 per min
   GO:0006402
44. mdeg_b: IkBbt [nucleus] => (nothing)
   rate = nucleus * tr3b * IkBb_mRNA
   with tr3b = 0.0168 per min
   GO:0006402
45. mdeg_e: IkBet [nucleus] => (nothing)
   rate = nucleus * tr3e * IkBe_mRNA
   with tr3e = 0.0168 per min
   GO:0006402
46. tsl_a: IkBat [nucleus] => IkBat [nucleus] + IkBa [cytoplasm]
   rate = nucleus * tr1a * IkBa_mRNA
   with tr1a = 0.2448 per min
   GO:0006412
47. tsl_b: IkBbt [nucleus] => IkBbt [nucleus] + IkBb [cytoplasm]
   rate = nucleus * tr1b * IkBb_mRNA
   with tr1b = 0.2448 per min
   GO:0006412
48. tsl_e: IkBet [nucleus] => IkBet [nucleus] + IkBe [cytoplasm]
   rate = nucleus * tr1e * IkBe_mRNA
   with tr1e = 0.2448 per min
   GO:0006412
49. txn_a: (nothing) => IkBat [nucleus]
   rate = nucleus * tr2a
   with tr2a = 0.0001848 uM per min
   GO:0006351
50. txn_b: (nothing) => IkBbt [nucleus]
   rate = nucleus * tr2b
   with tr2b = 4.272e-05 uM per min
   GO:0006351
51. txn_e: (nothing) => IkBet [nucleus]
   rate = nucleus * tr2e
   with tr2e = 3.048e-05 uM per min
   GO:0006351

Rules and equations
- Total_IkBeps = IkBe_cytoplasm + IkBe_nucleus + IkBeIKK + IkBeIKKNFkB + IkBeNFkB_cytoplasm + IkBeNFkB_nucleus
- Total_IkBbeta = IkBb_cytoplasm + IkBb_nucleus + IkBbIKK + IkBbIKKNFkB + IkBbNFkB_cytoplasm + IkBbNFkB_nucleus
- Total_IkBalpha = IkBa_cytoplasm + IkBa_nucleus + IkBaIKK + IkBaIKKNFkB + IkBaNFkB_cytoplasm + IkBaNFkB_nucleus